Target: KIN
Organism: Homo sapiens
Identifier: O60870
Protein name: DNA/RNA-binding protein KIN17

Regulation collected from pathway and interaction resources:
- XPC (DNA repair protein complementing XP-C cells) induces transcription of KIN [TRRUST; PMID 12525703]

Intercellular roles and location: intracellular